Enzyme: CCA tRNA nucleotidyltransferase
EC 2.7.7.72
Class: Transferases > Transferring phosphorus-containing groups > Nucleotidyltransferases
Systematic name: CTP,CTP,ATP:tRNA cytidylyl,cytidylyl,adenylyltransferase
Also called: CCA-adding enzyme; tRNA adenylyltransferase; tRNA cytidylyltransferase; tRNA CCA-pyrophosphorylase; tRNA-nucleotidyltransferase; transfer-RNA nucleotidyltransferase; transfer ribonucleic acid nucleotidyl transferase; CTP(ATP):tRNA nucleotidyltransferase; transfer ribonucleate adenylyltransferase; transfer ribonucleate adenyltransferase; transfer RNA adenylyltransferase; transfer ribonucleate nucleotidyltransferase; ATP (CTP):tRNA nucleotidyltransferase; ribonucleic cytidylic cytidylic adenylic pyrophosphorylase; transfer ribonucleic adenylyl (cytidylyl) transferase; transfer ribonucleic-terminal trinucleotide nucleotidyltransferase; transfer ribonucleate cytidylyltransferase; ribonucleic cytidylyltransferase; -C-C-A pyrophosphorylase; ATP(CTP)-tRNA nucleotidyltransferase; tRNA adenylyl(cytidylyl)transferase; CTP:tRNA cytidylyltransferase

Reaction
  a tRNA precursor + 2 CTP + ATP = a tRNA with a 3' CCA end + 3 diphosphate (overall reaction)
  (1a) a tRNA precursor + CTP = a tRNA with a 3' cytidine end + diphosphate
  (1b) a tRNA with a 3' cytidine + CTP = a tRNA with a 3' CC end + diphosphate
  (1c) a tRNA with a 3' CC end + ATP = a tRNA with a 3' CCA end + diphosphate

Reactions in KEGG
  tRNA precursor + 2 CTP + ATP <=> tRNA with a 3' CCA end + 3 Diphosphate (R09382)
  tRNA precursor + CTP <=> tRNA with a 3' cytidine + Diphosphate (R09383)
  tRNA with a 3' cytidine + CTP <=> tRNA with a 3' CC end + Diphosphate (R09384)
  tRNA with a 3' CC end + ATP <=> tRNA with a 3' CCA end + Diphosphate (R09386)

Substrates
  tRNA precursor; CTP; ATP; tRNA with a 3' cytidine; tRNA with a 3' CC end

Products
  tRNA with a 3' CCA end; diphosphate; tRNA with a 3' cytidine end; tRNA with a 3' CC end

Comment
  The acylation of all tRNAs with an amino acid occurs at the terminal ribose of a 3' CCA sequence. The CCA sequence is added to the tRNA precursor by stepwise nucleotide addition performed by a single enzyme that is ubiquitous in all living organisms. Although the enzyme has the option of releasing the product after each addition, it prefers to stay bound to the product and proceed with the next addition [5].

Orthologs
  tRNA nucleotidyltransferase (CCA-adding enzyme) (cca, K07558)
  tRNA nucleotidyltransferase (CCA-adding enzyme) (cca, K00974): human TRNT1; budding yeast CCA1; Arabidopsis AT1G22660; E. coli cca

History
  EC 2.7.7.72 created 1965 as EC 2.7.7.21 and EC 2.7.7.25, both transferred 2010 to EC 2.7.7.72

References
  Schofield P and Williams KR. Purification and some properties of Escherichia coli tRNA nucleotidyltransferase. J Biol Chem 252:5584-8 (1977) PMID:328503
  Shi PY et al. CCA addition by tRNA nucleotidyltransferase: polymerization without translocation? EMBO J 17:3197-206 (1998) PMID:9606201
  Augustin MA et al. Crystal structure of the human CCA-adding enzyme: insights into template-independent polymerization. J Mol Biol 328:985-94 (2003) PMID:12729736
  Yakunin AF et al. The HD domain of the Escherichia coli tRNA nucleotidyltransferase has 2',3'-cyclic phosphodiesterase, 2'-nucleotidase, and phosphatase activities. J Biol Chem 279:36819-27 (2004) PMID:15210699
  Hou YM. CCA addition to tRNA: implications for tRNA quality control. IUBMB Life 62:251-60 (2010) PMID:20101632
